Reaction: H2O + Riboflavin-5-phosphate <-> Phosphate + Riboflavin (SABIO-RK)

Arabidopsis thaliana: acid phosphatase (EC 3.1.3.2).
  - Riboflavin-5-phosphate + H2O => Riboflavin + Phosphate; rate law Michaelis-Menten; recombinant; pH 7.5, 30 °C; kcat/Km(Riboflavin-5-phosphate) 2.61e+06 ± 1.5e+05 M^-1 s^-1, concentration(Mg2+) 0.01 M, concentration(Riboflavin-5-phosphate) 0 to 0.0001 M, kcat 1.76 ± 0.092 s^-1, Km(Riboflavin-5-phosphate) 6.74e-07 ± 1.5e-08 M
Arabidopsis thaliana: acid phosphatase (EC 3.1.3.2), FHY (Q84MD8). Source: An FMN hydrolase is fused to a riboflavin kinase homolog in plants (PMID 16183635).
  - H2O + Riboflavin-5-phosphate => Riboflavin + Phosphate; cofactor Mg2+; kcat 0.822 ± 0.01 s^-1, kcat/Km(Riboflavin-5-phosphate) 1.02e+06 ± 3e+04 M^-1 s^-1, concentration(Riboflavin-5-phosphate) 0 to 0.0001 M, Km(Riboflavin-5-phosphate) 8.05e-07 ± 2.2e-08 M, concentration(Mg2+) 0.01 M
Bacillus subtilis: 5-amino-6-(5-phospho-D-ribitylamino)uracil phosphatase (EC 3.1.3.104), ycsE (P42962). Source: Catalysis of an Essential Step in Vitamin B2 Biosynthesis by a Consortium of Broad Spectrum Hydrolases (PMID 26316208).
  - H2O + Riboflavin-5-phosphate => Phosphate + Riboflavin; activated by Mg2+; recombinant; pH 8, 23 °C; Km(Riboflavin-5-phosphate) 0.000135 M, concentration(unknown compound) 5e-08 to 5e-07 M, Vmax 0.0004167 ± 1.667e-05 mol s^-1 g^-1, concentration(Mg2+) 0.005 M, concentration(Riboflavin-5-phosphate) 0.0001 M
Bacillus subtilis: 5-amino-6-(5-phospho-D-ribitylamino)uracil phosphatase (EC 3.1.3.104), yxeH (P54947). Source: Catalysis of an Essential Step in Vitamin B2 Biosynthesis by a Consortium of Broad Spectrum Hydrolases (PMID 26316208).
  - Riboflavin-5-phosphate + H2O => Phosphate + Riboflavin; activated by Mg2+
  values for wildtype N-terminal His6-tagged, pH 8.0, 23.0 °C: Km(Riboflavin-5-phosphate) 0.000135 M
Bacillus subtilis: 5-amino-6-(5-phospho-D-ribitylamino)uracil phosphatase (EC 3.1.3.104), yitU (P70947). Source: Catalysis of an Essential Step in Vitamin B2 Biosynthesis by a Consortium of Broad Spectrum Hydrolases (PMID 26316208).
  - H2O + Riboflavin-5-phosphate => Riboflavin + Phosphate; activated by Mg2+
  values for wildtype N-terminal His6-tagged, pH 8.0, 23.0 °C: Km(Riboflavin-5-phosphate) 0.000135 M
Bacillus subtilis: 5-amino-6-(5-phospho-D-ribitylamino)uracil phosphatase (EC 3.1.3.104), ywtE (P96741). Source: Catalysis of an Essential Step in Vitamin B2 Biosynthesis by a Consortium of Broad Spectrum Hydrolases (PMID 26316208).
  - Riboflavin-5-phosphate + H2O => Phosphate + Riboflavin; activated by Mg2+
  values for wildtype N-terminal His6-tagged, pH 8.0, 23.0 °C: Km(Riboflavin-5-phosphate) 0.000135 M
Bacillus subtilis: 5-amino-6-(5-phospho-D-ribitylamino)uracil phosphatase (EC 3.1.3.104), ykrA (Q45494). Source: Catalysis of an Essential Step in Vitamin B2 Biosynthesis by a Consortium of Broad Spectrum Hydrolases (PMID 26316208).
  - Riboflavin-5-phosphate + H2O => Riboflavin + Phosphate; activated by Mg2+
  values for wildtype N-terminal His6-tagged, pH 8.0, 23.0 °C: Km(Riboflavin-5-phosphate) 0.000135 M
Homo sapiens: pseudouridine 5'-phosphatase (EC 3.1.3.96), PUDP (Q08623). Source: HDHD1, which is often deleted in X-linked ichthyosis, encodes a pseudouridine-5'-phosphatase (PMID 20722631).
  - H2O + Riboflavin-5-phosphate => Phosphate + Riboflavin; tissue brain; cofactor Mg2+; recombinant; 30 °C; kcat/Km(Riboflavin-5-phosphate) 133 M^-1 s^-1, concentration(Mg2+) 0.001 M, Km(Riboflavin-5-phosphate) 0.0003 M, kcat 0.04 s^-1